The Oligogalacturonate-specific Porin (KdgM) Family (TC 1.B.35)
============================================================

Transporter Classification Database family. Class 1: Channels/Pores; subclass 1.B: β-Barrel Porins. Superfamily: Outer Membrane Pore-forming Protein I (OMPP-I) Superfamily. 16 transport systems.

1.B.35.1.1  The oligogalacturonate-specific porin, KdgM. The 3-D structure is known at 1.9 Å resolution (Hutter et al. 2014). KdgM folds into a 12-stranded antiparallel beta-barrel with a circular cross-section defining a transmembrane pore with a minimal radius of 3.1 Å. Most loops that face the cell exterior in vivo are disordered but nevertheless mediate contact between densely packed membrane-like layers in the crystal. The channel is lined by two tracks of arginine residues facing each other across the pore, a feature that is conserved within the KdgM family and is likely to facilitate the diffusion of acidic oligosaccharides (Hutter et al. 2014).
  Example: KdgM of Erwinia chrysanthemi (Dickeya dadantii) [Gram-negative γ-proteobacteria]
  Protein: kdgM (Q934G3) - Oligogalacturonate-specific porin KdgM - Dickeya dadantii (strain 3937) (Erwinia chrysanthemi (strain 3937)) - 1 TMS - Cell outer membrane
  Structures: 4FQE, 4PR7
  PMIDs: 11773048
  Pfam: PF06178

1.B.35.1.2  The second oligogalacturonate-specific Gram negative porin, KdgN (60% identical to KdgM; 1.B.35.1.1) (Condemine and Ghazi, 2007).
  Example: KdgN of Dickeya dadantii (Erwinia carotovora) (Q6D4T8) [Gram-negative γ-proteobacteria]
  Protein: Q6D4T8 - KdgN - Erwinia carotovora subsp. atroseptica (Pectobacterium atrosepticum) - 1 TMS - Membrane / Multi-pass membrane protein
  PMIDs: 15263089
  Pfam: PF06178

1.B.35.1.3  Alginate-oligosaccharide-specific porin, KdgM (Wargacki et al., 2012).
  Example: KdgM of Vibrio speldidus (A3UR43) [Gram-negative bacteria]
  Protein: A3UR43 - Putative oligogalacturonate specific porin - Vibrio splendidus 12B01 - 1 TMS
  Pfam: PF06178

1.B.35.1.4  Alginate-oligosaccharide-specific porin, KdgN (Wargacki et al., 2012)
  Example: KdgN of Vibrio splendidus (A3UR51) [Gram-negative bacteria]
  Protein: A3UR51 - Putative uncharacterized protein - Vibrio splendidus 12B01 - 1 TMS
  Pfam: PF06178

1.B.35.1.5  KdgM homologue of 227 aas
  Example: KdgM homologue of Enterobacter cloacae [Proteobacteria]
  Substrates: molecule
  Protein: D6DXH3 - Oligogalacturonate-specific porin protein (KdgM) - Enterobacter cloacae - 1 TMS

1.B.35.1.6  Putative KdgM porin of 224 aas
  Example: KdgM porin of Serratia marcescens [Proteobacteria]
  Substrates: molecule
  Protein: L0MIX9 - Oligogalacturonate-specific porin protein (KdgM) - Serratia marcescens FGI94

1.B.35.1.7  OmpK26 porin (YjhA) of 231 aas; associated with carbapenem resistance (García-Sureda et al. 2011).
  Example: OmpK26 of Klebsiella pneumoniae [Proteobacteria]
  Substrates: 2-(Biaryl)carbapenems
  Protein: A6TDJ4 - Putative uncharacterized protein yjhA - Klebsiella pneumoniae subsp. pneumoniae (strain ATCC 700721 / MGH 78578) - 1 TMS

1.B.35.2.1  The N-acetylneuraminic acid-inducible, anion selective porin, NanC (Condemine et al., 2005). A crystal structure (3.3 Å resolution) is available (2WJQ; Wirth et al., 2009). It forms a 28 Å high 12 stranded β barrel like the autotransporter, NalP. The pore is lined by basic residues (conserved in other KdgM family members) allowing diffusion of acidic oligosaccharides (Wirth et al., 2009). Single channels of NanC at pH 7.0 have: (1) conductance 100 to 800 pS in 100 mM: KCl to 3 M: KCl), (2) anion over cation selectivity, and (3) two forms of voltage-dependent gating (channel closures above 200 mV). Phosphate interferes with channel conductance (Giri et al. 2012).
  Example: NanC (YjhA) of E. coli (P69856) [Gram-negative γ-proteobacteria]
  Substrates: anion, oligosaccharide
  Protein: nanC (P69856) - N-acetylneuraminic acid outer membrane channel protein NanC - Escherichia coli (strain K12) - 1 TMS - Cell outer membrane
  Structures: 2WJQ, 2WJR
  PMIDs: 7610040, 9278503, 16738553, 15743943
  Pfam: PF06178

1.B.35.2.2  OmpL porin. Nearly identical to Salmonella typhimurium YshA which appears to be a 10 β-stranded transmembrane β-barrel which forms a pore with a radius of 0.7nm (Freeman et al., 2011). May be an oligogalacturonate-specific porin (Shevchik and Hugouvieux-Cotte-Pattat, 2003).
  Example: OmpL of E. coli [Gram-negative bacteria]
  Protein: ompL (P76773) - Porin OmpL - Escherichia coli (strain K12) - 1 TMS - Cell outer membrane
  PMIDs: 8346018, 9278503, 16738553, 11080145, 12660153
  Pfam: PF06178

1.B.35.2.3  Putative porin of 233 aas
  Example: Putative porin of Owenweeksia hongkongensis [Proteobacteria]
  Substrates: molecule
  Protein: G8R4N1 - Hemolysin activation/secretion protein - Owenweeksia hongkongensis (strain DSM 17368 / JCM 12287 / NRRL B-23963) - 1 TMS

1.B.35.2.4  Uncharacterized protein of 218 aas. Show extensive sequence similarity with both 1.B.35.2.4 and 9.B.165.1.10.
  Example: UP of Zixibacteria bacterium SM1_73
  Protein: KPL05111 - KPL05111.1 hypothetical protein AMJ73_02380 - candidate division Zixibacteria bacterium SM1_73

1.B.35.3.1  Putative porin of 230 aas
  Example: Putative porin of Vibrio parahaemolyticus [Proteobacteria]
  Substrates: molecule
  Protein: Q87RM2 - Uncharacterized protein - Vibrio parahaemolyticus serotype O3:K6 (strain RIMD 2210633) - 1 TMS

1.B.35.3.2  Putative porin of 236 aas
  Example: Putative porin of Psychromonas sp. [Proteobacteria]
  Substrates: molecule
  Protein: M4U9K6 - Uncharacterized protein - Psychromonas sp. CNPT3 - 1 TMS

1.B.35.4.1  Putative porin of 263 aas
  Example: Putative porin of Photobacterium profundum [Proteobacteria]
  Substrates: molecule
  Protein: Q6LL41 - Uncharacterized protein - Photobacterium profundum - 1 TMS

1.B.35.4.2  Putative porin of 282 aas
  Example: Putative porin of Photobacterium profundum [Proteobacteria]
  Substrates: molecule
  Protein: Q1Z3D7 - Putative uncharacterized protein - Photobacterium profundum 3TCK - 1 TMS

1.B.35.4.3  Putative porin of 267 aas
  Example: Porin of Vibrio orientalis [Proteobacteria]
  Substrates: molecule
  Protein: C9QGR6 - Uncharacterized protein - Vibrio orientalis CIP 102891 = ATCC 33934 - 1 TMS